Reaction: NAD+ + 1,3-Propanediol <-> NADH + H+ + 3-Hydroxypropanal (SABIO-RK)

Clostridium butyricum: 1,3-propanediol dehydrogenase (EC 1.1.1.202), dhaT (Q8GEZ6). Source: Separation and characterization of the 1,3-propanediol and glycerol dehydrogenase activities from Clostridium butyricum E5 wild-type and mutant D (PMID 11412332).
  - NAD+ + 1,3-Propanediol => H+ + NADH + 3-Hydroxypropanal
  - NAD+ + 1,3-Propanediol => 3-Hydroxypropanal + H+ + NADH
  - H+ + NADH + 3-Hydroxypropanal => NAD+ + 1,3-Propanediol
  - H+ + 3-Hydroxypropanal + NADH => NAD+ + 1,3-Propanediol
  values for mutant, pH 9.7, 37.0 °C: Km(1,3-Propanediol) 0.011 M, Km(NAD+) 0.00028 M
  values for mutant, pH 9.1, 37.0 °C: Km(NADH) 0.00035 M, Km(3-Hydroxypropanal) 0.00026 M